ACAD8 (Homo sapiens): relations recorded in Recon X
These relations were computed from reaction records, so a cited paper may support only one of the underlying steps.

ACAD8 catalyses a step that follows the step catalysed by ACAA2 [PMID 2565344, 3035565, 7698750, 8276399, 9469587, 9819701 and 7 more]; ACADL [PMID 1047780, 2565344, 3035565, 7698750, 8276399, 8973539 and 9 more]; ACADM [PMID 1047780, 2565344, 3035565, 7698750, 8276399, 8973539 and 10 more]; ACADS [PMID 2565344, 3035565, 7698750, 8276399, 12359132, 12359260 and 1 more]; ACADSB [PMID 1047780, 2565344, 3035565, 7698750, 8276399, 8973539 and 8 more]; ACAT1 [PMID 676035, 2565344, 3035565, 7698750, 8276399, 12359132 and 2 more]; ACO1 [PMID 7061426, 7150652, 8717435, 11768308, 16906315]; ACO2 [PMID 7061426, 7150652, 8717435, 11768308, 16906315]; ACOT2 [PMID 2565344, 3035565, 7698750, 8276399, 11013297, 12359132 and 2 more]; ACOT7 [PMID 2565344, 3035565, 7698750, 8276399, 11013297, 12359132 and 2 more]; ACOX1 [PMID 1047780, 2565344, 3035565, 7698750, 8276399, 8973539 and 7 more]; ACSM1 [PMID 2565344, 3297476, 11470804]; ACSS1 [PMID 2565344, 3035565, 7061426, 7150652, 7698750, 8276399 and 7 more]; ACSS2 [PMID 7061426, 7150652, 8717435, 11768308, 16906315]; ACSS3 [PMID 7061426, 7150652, 8717435, 11768308, 16906315]; AK5 [PMID 10215863, 11768308]; ALDH6A1 [PMID 1527093, 2565344, 3035565, 7698750, 8276399, 10947204 and 3 more]; BCKDHA [PMID 1429740, 2365818, 2914958, 11013134]; BCKDHB [PMID 1429740, 2365818, 2699399, 2914958, 9665099, 11013134]; CMPK1 [PMID 10462544, 11768308, 11912132]; CPT2 [PMID 2565344]; CRAT [PMID 2565344, 3035565, 3759988, 7698750, 8276399, 11257506 and 3 more]; DBT [PMID 1429740, 2365818, 2914958, 11013134]; DLD [PMID 1429740, 2365818, 2914958, 11013134]; ECHS1 [PMID 2565344, 3035565, 7698750, 8276399, 12359132, 12359260 and 3 more].
ACAD8 catalyses a step that follows the step catalysed by ETFA [PMID 2565344, 3035565, 3170610, 7601336, 7698750, 8276399 and 4 more]; ETFB [PMID 2565344, 3035565, 3170610, 7601336, 7698750, 8276399 and 4 more]; GLYAT [PMID 3707752, 11013134]; HADH [PMID 2565344, 3035565, 7698750, 8276399, 12359132, 12359260 and 3 more]; HADHB [PMID 2565344, 3035565, 7698750, 8276399, 9469587, 9819701 and 5 more]; MLYCD [PMID 2565344, 3035565, 7698750, 8276399, 12123667, 12359132 and 3 more]; NME1 [PMID 11768308]; NME2 [PMID 11768308]; NME3 [PMID 11768308]; NME6 [PMID 11768308]; OTC [PMID 7061426, 7150652, 8717435, 11768308, 16906315]; RRM1 [PMID 11768308, 14729598]; RRM2 [PMID 11768308, 14729598]; SCP2 [PMID 2565344, 3035565, 7698750, 8276399, 10706581, 12359132 and 2 more]; SDHA [PMID 2565344, 3035565, 6945861, 7698750, 8276399, 11013134 and 3 more]; SDHB [PMID 2565344, 3035565, 6945861, 7698750, 8276399, 11013134 and 3 more]; SDHC [PMID 2565344, 3035565, 6945861, 7698750, 8276399, 11013134 and 3 more]; SDHD [PMID 2565344, 3035565, 6945861, 7698750, 8276399, 11013134 and 3 more]; SLC25A19 [PMID 11226231, 11768308].
ACAD8 catalyses a step that precedes the step catalysed by AK5 [PMID 10215863, 11768308]; AUH [PMID 2565344, 3035565, 7558027, 7698750, 8276399, 8824301 and 4 more]; CMPK1 [PMID 10462544, 11768308, 11912132]; ECHDC2 [PMID 2565344, 7558027, 9073515]; ECHS1 [PMID 2565344, 3035565, 7558027, 7698750, 8276399, 8824301 and 8 more]; ENTPD1 [PMID 2565344, 3081514]; ENTPD3 [PMID 2565344, 3081514]; ENTPD8 [PMID 2565344, 3081514]; HADHB [PMID 2565344, 3035565, 7558027, 7698750, 8276399, 8824301 and 5 more]; NME1 [PMID 11768308]; NME2 [PMID 11768308]; NME3 [PMID 11768308]; NME6 [PMID 11768308]; NT5C2 [PMID 8450671, 11768308]; SLC25A19 [PMID 11226231, 11768308].
ACAD8 controls consumption of (4-hydroxy-3-methoxyphenyl)acetaldehyde [PMID 1898068]; 2'-deoxyadenosine 5'-monophosphate(2-) [PMID 11768308]; FAD [PMID 2565344, 3035565, 7698750, 8276399, 11013134, 12359132 and 2 more]; butyryl-CoA(4-) [PMID 2565344]; dADP(3-) [PMID 11768308]; homovanillic acid [PMID 1898068]; isobutyryl-CoA(4-) [PMID 9889013, 11013134, 12359132, 14752098]; propionyl-CoA(4-) [PMID 2565344, 3035565, 7698750, 8276399, 12359132, 12359260 and 1 more].
ACAD8 controls production of (4-hydroxy-3-methoxyphenyl)acetaldehyde [PMID 1898068]; 2'-deoxyadenosine 5'-monophosphate(2-) [PMID 11768308]; acryloyl-CoA(4-) [PMID 2565344, 3035565, 7698750, 8276399, 12359132, 12359260 and 1 more]; crotonoyl-CoA(4-) [PMID 2565344]; dADP(3-) [PMID 11768308]; homovanillic acid [PMID 1898068]; methacrylyl-CoA [PMID 9889013, 11013134, 12359132, 14752098].